MNXR200770: reaction in the MetaNetX namespace

Reaction: 5-methylaminomethyl-2-selenouridine(34) in tRNA + phosphate = 5-methylaminomethyl-2-(Se-phospho)selenouridine(34) in tRNA + H2O
Not balanced or not checked.
Compounds:
- 5-methylaminomethyl-2-selenouridine(34) in tRNA (MNXM1089960; rheaG:10196)
- phosphate (MNXM9; chebi:43474), HO4P, charge -2, SMILES [H]OP(=O)([O-])[O-]
- 5-methylaminomethyl-2-(Se-phospho)selenouridine(34) in tRNA (MNXM1563203; rheaG:15523)
- H2O (WATER; mnx:WATER), H2O, charge 0, SMILES [H]O[H]

The same reaction in each source database:
- Rhea 60176: 5-methylaminomethyl-2-(Se-phospho)selenouridine(34) in tRNA + H2O = 5-methylaminomethyl-2-selenouridine(34) in tRNA + phosphate
